Pathway figure: FLT3 kinase signaling pathway and sites blocked by FLT3 inhibitors
Paper: Molecular targeting in acute myeloid leukemia. Seah H. Lim, et al. J Transl Med. 2017;15:183. PMC5576374, F1

Caption: FLT3 kinase signaling pathway and sites blocked by FLT3 inhibitors. Sorafenib and quizartinib inhibit only FLT3–ITD mutations, while midostaurin, crenolanib, and gilteritinib inhibit both FLT3–ITD and FLT3 TKD mutations
